Plin5 (MGI:MGI:1914218)
Organism: Mus musculus
Type: Gene Ontology causal activity model

Other statements:
- Plin5 (located in cytosol (part of heart)) [direct assay: PMID 16571721]
- Plin5 (located in lipid droplet (part of Leydig cell)) [direct assay: PMID 16571721]
- Plin5 (located in lipid droplet (part of heart)) [direct assay: PMID 16571721]